ARHGAP6 (Rho GTPase activating protein 6)
Signalling relations curated in SPIKE. Organism: Homo sapiens.

- Member of: RhoGAPs (family)
- Upstream: MYC activates (+) ARHGAP6 by transcription regulation. MYC putative target genes [Zeller 2006, PMID 17093053]